Regulon: AraR regulon
Organism: Bacteroides cellulosilyticus DSM 14838
Source: RegPrecise 3
Regulator type: Transcription factor
Regulation mode: repressor
Size: 14 genes in 2 operons
Method: comparative genomics reconstruction; positions are relative to the first gene's start codon
Biological process: Arabinose utilization
Effector: Arabinose
Regulator family: NrtR
Regulator locus tag: BACCELL_05606
Regulog: AraR - Bacteroidaceae

Regulated operons:
Operon abn3-agaL-abf3-abf4-bgaL-abn4
  Site: TATGTGTATTTTTGACACCCA at -39 (score 5.4)
  abn3 (BACCELL_00858): Arabinoxylan arabinofuranohydrolase, GH43 family
  agaL (BACCELL_00859): alpha-glucosidase, GH97 family
  abf3 (BACCELL_00860): alpha-N-arabinofuranosidase, GH51 family
  abf4 (BACCELL_00861): alpha-N-arabinofuranosidase, GH51 family
  bgaL (BACCELL_00862): beta-galactosidase, GH2 family
  abn4 (BACCELL_00863): arabinan endo-1,5-alpha-L-arabinosidase, GH43 family
Operon araM-araP-araR-araD-araA-araB-COG3533-abf1
  Sites: CAAGTGTTACTAATACACTCA at -84 (score 5.6); AAAGTGTTACTTTTACACCCA at -60 (score 5.8)
  araM (BACCELL_05604): L-arabinose mutarotase
  araP (BACCELL_05605): Predicted sodium-dependent arabinose transporter, MFS family
  araR (BACCELL_05606): Transcriptional regulator for arabinose utilization, NrtR family
  araD (BACCELL_05607): L-ribulose-5-phosphate 4-epimerase (EC 5.1.3.4)
  araA (BACCELL_05608): L-arabinose isomerase (EC 5.3.1.4)
  araB (BACCELL_05609): Ribulokinase (EC 2.7.1.16)
  COG3533 (BACCELL_05610): COG3533 secreted protein
  abf1 (BACCELL_05611): Alpha-N-arabinofuranosidase (EC 3.2.1.55), GH51 family
